Organism: Homo sapiens

Regulation collected from pathway and interaction resources:
1. Signalling regulators without a cited paper, each activates [this gene product]: ACVR2B, BMPR1A, BMX, CAMKK1, CSNK1G1, DYRK2, DYRK4, EPHA3, FGFR4, GRK5, MAP2K7, MAP4K5, MAPK1, MAPK10, MAPKAPK5, NEK2, NPR2, PRKCD, PRKCZ, PTK2B, RAF1, RPS6KA2, RPS6KA5, RPS6KB1, SYK, TBK1, TGFBR2, TNK2, YES1 [Wang]
2. NFE2L2 (Nuclear factor erythroid 2-related factor 2) induces transcription of [this gene product] [ExTRI, GEREDB, JASPAR, NTNU.Curated, ReMap, DoRothEA confidence C; PMID 18769717, 19027064, 20826812]
3. hsa-miR-1-3p targets the mRNA of [this gene product] [miRecords; PMID 15685193]
4. Binding partners, no direction known: PRDX1 [DIP, HINT, IntAct; PMID 18172504, 19812042, 34208049]

Intercellular roles and location: intracellular

Target: SRXN1
Identifier: Q9BYN0
Protein name: Sulfiredoxin-1